Pathway: chorismate biosynthesis
Organism: Rhodococcus jostii (strain RHA1)

Class: Metabolic intermediate biosynthesis

Sub-pathway: chorismate from D-erythrose 4-phosphate and phosphoenolpyruvate
Step 5 of 7: Shikimate kinase, gene aroK (RHA1_ro07141), UniProt Q0S0N1, EC 2.7.1.71
  shikimate + ATP = 3-phosphoshikimate + ADP + H(+) [RHEA:13121]
  Cofactors: Mg(2+)
  Location: Cytoplasm
  Function: Catalyzes the specific phosphorylation of the 3-hydroxyl group of shikimic acid using ATP as a cosubstrate.
  Evidence for the pathway: by sequence model
Step 6 of 7: 3-phosphoshikimate 1-carboxyvinyltransferase, gene aroA (RHA1_ro06338), UniProt Q0S2X1, EC 2.5.1.19
  3-phosphoshikimate + phosphoenolpyruvate => 5-O-(1-carboxyvinyl)-3-phosphoshikimate + phosphate [RHEA:21256]
  Location: Cytoplasm
  Function: Catalyzes the transfer of the enolpyruvyl moiety of phosphoenolpyruvate (PEP) to the 5-hydroxyl of shikimate-3-phosphate (S3P) to produce enolpyruvyl shikimate-3-phosphate and inorganic phosphate.
  Evidence for the pathway: by sequence model
Step 7 of 7: Chorismate synthase, gene aroC (RHA1_ro07140), UniProt Q0S0N2, EC 4.2.3.5
  5-O-(1-carboxyvinyl)-3-phosphoshikimate = chorismate + phosphate [RHEA:21020]
  Cofactors: FMNH2
  Function: Catalyzes the anti-1,4-elimination of the C-3 phosphate and the C-6 proR hydrogen from 5-enolpyruvylshikimate-3-phosphate (EPSP) to yield chorismate, which is the branch point compound that serves as the starting substrate for the three terminal pathways of aromatic amino acid biosynthesis. This reaction introduces a second double bond into the aromatic ring system.
  Evidence for the pathway: by sequence model
